Pathway figure: Expanding role of ubiquitination in protein kinase activation in diverse NFKB pathways
Paper: Expanding role of ubiquitination in NF-κB signaling. Siqi Liu, et al. Cell Res. 2011 Jan;21(1):6-21. PMC3193409, F4
Automatic matches of the figure's words to Homo sapiens gene names (unchecked): CD4, TRIM25, TRAF2, MAVS, TAB1, BCL10, MALT1, TRAF6, TRAF3, TBK1, ATM, TAB2, TAB3, IRF3

Caption: Expanding role of ubiquitination in protein kinase activation in diverse NF-κB pathways. TCR pathway (upper left): Upon TCR stimulation, the serine/threonine kinase PKCθ is activated by a tyrosine kinase cascade. PKCθ promotes the formation of a protein complex composed of CARMA1, BCL10 and MALT1. MALT1 recruits TRAF2 and TRAF6, which catalyze K63 polyubiquitination that leads to the activation of TAK1 and IKK. NLR pathway (upper center): In response to bacterial peptidoglycans, cytosolic receptors NODs recruit TRAF proteins and target RIP2 for K63 ubiquitination, leading to the activation of TAK1 and IKK. RLR pathway (upper right): After viral infection, the viral RNA binds to the cytosolic RNA helicase RIG-I, which then binds to unanchored K63 polyubiquitin chains synthesized by the ubiquitin ligase TRIM25. This binding activates RIG-I, which transduces the signal to MAVS, a mitochondrial membrane protein. MAVS in turn activates IKK and TBK1, leading to the activation of NF-κB and IRF3, respectively. NF-κB and IRF3 enter the nucleus to induce the transcription of type-I interferons (IFN-Is). DNA damage pathway (bottom): Genotoxic stress caused by DNA double-strand breaks triggers the sequential modification of NEMO by SUMO1 and ubiquitin. Monoubiquitinated NEMO exits the nucleus together with ATM and this complex promotes K63 polyubiquitination of ELKS and/or TRAF6, which in turn activates TAK1 and IKK.
